NMB: pathway-derived functional interactions
Reactome functional interaction network. Organism: Homo sapiens.

NMB is acted on by [catalysis, shared input] CYSLTR1, CYSLTR2.
NMB is functionally linked, without direction, to [same complex, shared input] GNA11, GNA14, GNA15, GNAQ, GNB1, GNG2, GRPR, NMBR.